# Methyl salicylate
KEGG compound C12305
Also called: Methyl 2-hydroxybenzoate

Properties
Formula: C8H8O3
Exact mass: 152.0473
Mol weight: 152.15

Reactions
S-Adenosyl-L-methionine + Salicylate <=> S-Adenosyl-L-homocysteine + Methyl salicylate (R10448, EC 2.1.1.274)

Pathways
Biosynthesis of phenylpropanoids (map01061)

Comment
Same as: D01087

Cross-references
CAS: 119-36-8
PubChem: 582696
ChEBI: 31832
KNApSAcK: C00030767
J-GLOBAL: J2.915G
